Relations of Homo sapiens LINC01720 in Comparative Toxicogenomics Database, through Pathway Commons

LINC01720 is affected by aflatoxin B1 [PMID 30157460]; sodium arsenite [PMID 29301061]; temozolomide [PMID 31758290].